Pyruvate fermentation to lactate in Listeria monocytogenes serovar 1/2a (strain ATCC BAA-679 / EGD-e)

Class: Fermentation

Sub-pathway: (S)-lactate from pyruvate
Step 1 of 1: L-lactate dehydrogenase 1, gene ldh1 (lmo0210), UniProt P33380, EC 1.1.1.27
  (S)-lactate + NAD(+) = pyruvate + NADH + H(+) [RHEA:23444]
  Regulation: Allosterically activated by fructose 1,6-bisphosphate (FBP).
  Location: Cytoplasm
  Function: Catalyzes the conversion of lactate to pyruvate.
  Evidence for the pathway: by sequence model
Step 1 of 1: L-lactate dehydrogenase 2, gene ldh2 (lmo1534), UniProt Q8Y6Z6, EC 1.1.1.27
  (S)-lactate + NAD(+) = pyruvate + NADH + H(+) [RHEA:23444]
  Location: Cytoplasm
  Function: Catalyzes the conversion of lactate to pyruvate.
  Evidence for the pathway: by sequence model
